Candidate Homo sapiens genes, from OCR of the figure and alias matching: KEAP1, GCLM, GSTM1, PRDX1, AMELY, TNF, TLR4, MYD88
Candidate Mus musculus genes, from OCR of the figure and alias matching: Keap1, Gclm, Gstm1, Prdx1, Tnf, Tlr4, Myd88

Caption: Scheme summarizing the proposed mechanisms for the antioxidant, antineuroinflammatory, and neuroprotective effects of NBP in RCIR-stimulated VD mice. Mechanisms involve the promotion of antioxidant enzyme expression, reduction of PICs, inhibition of TLR4/MyD88/NF-κB signaling and microglial proliferation, and the key role of NBP-mediated Nrf2 activation in the process.
Paper: Dl-3-n-Butylphthalide Improves Neuroinflammation in Mice with Repeated Cerebral Ischemia-Reperfusion Injury through the Nrf2-Mediated Antioxidant Response and TLR4/MyD88/NF-κB Signaling Pathway. Yaran Gao, et al. Oxid Med Cell Longev. 2022;2022:8652741. PMC9126665, F10
Pathway figure: Dl-3-n-Butylphthalide Improves Neuroinflammation in Mice with Repeated Cerebral Ischemia-Reperfusion Injury through the Nrf2-Mediated Antioxidant Response and TLR4/MyD88/NFKB Signaling Pathway
